Curated chemical-gene interactions, Comparative Toxicogenomics Database
Organism: Homo sapiens

The compound results in decreased activity of protein:
- MVK (PMID 9392419)

Interactions in context:
- HMGCR protein results in increased abundance of the compound (PMID 19856009)
- Lovastatin inhibits the reaction [HMGCR protein results in increased abundance of the compound] (PMID 19856009)
- the compound inhibits the reaction [MVK protein results in increased hydrolysis of Adenosine Triphosphate] (PMID 9392419)
- the compound inhibits the reaction [MVK protein results in increased phosphorylation of Mevalonic Acid] (PMID 9392419)

Compound: geranyl diphosphate (MeSH C511282)
